Pathway figure: 5′tnpA‐mediated regulations of SPI‐1, flagellar, cysteine and phsABC regulons
Paper: A Small RNA Derived From the 5′ End of the IS200 tnpA Transcript Regulates Multiple Virulence Regulons in Salmonella typhimurium
. Ryan S. Trussler, et al. Mol Microbiol. 2025 Aug 13;124(5). PMC12594629, F9

Caption: Model for 5′tnpA‐mediated regulations of SPI‐1, flagellar, cysteine and phsABC regulons. The 5′tnpA sRNA is known to be a direct negative regulator of invF expression (Ellis et al. 2017) and we here propose it to also interact with PinT, thereby positively impacting on PinT's activity through an unknown mechanism. Additionally, 5′tnpA may directly interact with, and regulate lrhA. In the absence of 5′tnpA (as in the Δ5′tnpA strain), PinT function is expected to decrease with a resultant increase in both rtsA and hilA expression (which are established negative targets of this sRNA (Kim et al. 2019)). Increased levels of RtsA early in growth are predicted to jump‐start the HilD positive feedback loop. The decrease in lrhA expression in the Δ5′tnpA strain early in growth may account for the increase in flhDC, fliA and fliZ expression, the latter of which also promotes HilD function due to the posttranslational effect of FliZ on HilD (Cott Chubiz et al. 2010). Increased early expression of SPI‐1 and the flagellar regulons is predicted to impact on both the expression of cysteine and phsABC regulons. This is thought to occur through increased CysB function, a consequence of cysteine shortage associated with the metabolic stress resulting from early induction of these large regulons. In this capacity, CysB is a positive regulator of the cysteine regulon and a negative regulator of the phsABC operon. Reduced expression of the phsABC operon would increase the amount of thiosulfate (S2O3 2−) in the media available for assimilation into cysteine. Red lines indicate new pathways revealed or proposed by the current work. Note also that this is a simplified version of the SPI‐1 regulatory pathway; for a detailed version of the SPI‐1 regulatory cascade, see (Ellermeier and Slauch 2007)
